(+/-)-Asarinol B
KEGG compound C17825

## Properties
  Formula: C10H14O3
  Exact mass: 182.0943
  Mol weight: 182.22

## Cross-references
  PubChem: 96024123
  ChEBI: 81357
  NIKKAJI: J348.462I
